Organism: Mycobacterium tuberculosis (strain ATCC 25618 / H37Rv)

Member: Putative cardiolipin synthase, gene pgsA2 (Rv1822), UniProt P9WPG5, EC 2.7.8.41
  a CDP-1,2-diacyl-sn-glycerol + a 1,2-diacyl-sn-glycero-3-phospho-(1'-sn-glycerol) = a cardiolipin + CMP + H(+) [RHEA:32931] PMID:10889206
  1,2-dihexadecanoyl-sn-glycero-3-CDP + myo-inositol => 1,2-dihexadecanoyl-sn-glycero-3-phospho-(1D-myo-inositol) + CMP + H(+) [RHEA:40411] PMID:10889206
  Location: Cell membrane; Multi-pass membrane protein
  Evidence for the pathway: curator inference (PMID:10889206)
Member: Probable phosphatidylglycerophosphate synthase, gene pgsA3 (Rv2746c), UniProt P9WPG3, EC 2.7.8.5
  a CDP-1,2-diacyl-sn-glycerol + sn-glycerol 3-phosphate = a 1,2-diacyl-sn-glycero-3-phospho-(1'-sn-glycero-3'-phosphate) + CMP + H(+) [RHEA:12593] PMID:10889206
  Location: Cell membrane; Multi-pass membrane protein
  Function: Probably catalyzes the synthesis of phosphatidylglycerophosphate by transferring a phosphatidyl group from CDP-diacylglycerol to glycerol 3-phosphate.
  Evidence for the pathway: curator inference (PMID:10889206)

Pathway: phospholipid metabolism (lipid metabolism) in Mycobacterium tuberculosis (strain ATCC 25618 / H37Rv).
